Data on one enzyme class from the literature (BRENDA) (part 2 of 2)
Reaction: sn-glycerol 3-phosphate + a quinone = glycerone phosphate + a quinol
Reaction and mechanism in Vibrio alginolyticus: sn-glycerol 3-phosphate + a quinone = glycerone phosphate + a quinol (ping-pong mechanism) [Unemoto 1981]
Natural substrates and products in Vibrio alginolyticus: sn-glycerol 3-phosphate + acceptor -> glycerone phosphate + reduced acceptor (enzyme is linked to the respiratory chain) [Unemoto 1981]
Substrates and products in Vibrio alginolyticus: sn-glycerol 3-phosphate + 2,6-dichlorophenolindophenol -> glycerone phosphate + reduced 2,6-dichlorophenylindophenol [Unemoto 1981]; sn-glycerol 3-phosphate + coenzyme Q5 -> glycerone phosphate + reduced coenzyme Q5 [Unemoto 1981]; sn-glycerol 3-phosphate + ferricyanide -> glycerone phosphate + ferrocyanide [Unemoto 1981]; sn-glycerol 3-phosphate + phenazine methosulfate -> glycerone phosphate + reduced phenazine methosulfate (phenazine methosulfate-coupled reduction of thiazolyl blue tetrazolium) [Unemoto 1981]; sn-glycerol 3-phosphate + phenazine methosulfate <=> glycerone phosphate + reduced phenazine methosulfat [Unemoto 1981]
Cofactors in Vibrio alginolyticus: FAD (contains noncovalently bound FAD) [Unemoto 1981]
Metals and ions in Vibrio alginolyticus: K+ (20 mM NaCl or KCl required for maximal activity) [Unemoto 1981]; Na+ (20 mM NaCl or KCl required for maximal activity) [Unemoto 1981]
Activators (+) in Vibrio alginolyticus: detergent (required for maximal activity) [Unemoto 1981]
Inhibitors (-) in Vibrio alginolyticus: 1,10-phenanthroline [Unemoto 1981]; Ag+ [Unemoto 1981]; bathophenanthroline [Unemoto 1981]; Hg2+ [Unemoto 1981]; PCMB [Unemoto 1981]; Thenoyltrifluoroacetone [Unemoto 1981]; Triton X100 (in presence of phospholipids) [Unemoto 1981]; Zn2+ [Unemoto 1981]
KM in Vibrio alginolyticus: 0.13 mM for phenazine methosulfate [Unemoto 1981]; 0.55 mM for ferricyanide [Unemoto 1981]; 3.7 mM for sn-glycerol 3-phosphate (with ferricyanide as electron acceptor) [Unemoto 1981]; 4.02 mM for sn-glycerol 3-phosphate (with phenazine methosulfate as electron acceptor) [Unemoto 1981]
Localisation in Vibrio alginolyticus: membrane [Unemoto 1981]
Molecular weight in Vibrio alginolyticus: 300000 Da (gel filtration) [Unemoto 1981]
pH optimum in Vibrio alginolyticus: 8.5-9 [Unemoto 1981]
Purification in Vibrio alginolyticus: partial [Unemoto 1981]
Natural substrates and products in Homo sapiens: sn-glycerol 3-phosphate + a quinone -> glycerone phosphate + a quinol [Singh 2014]
Substrates and products in Homo sapiens: glycerol 3-phosphate + a quinone -> dihydroxyacetone phosphate + a quinol [Daoud 2009]
Cofactors in Homo sapiens: FAD [Daoud 2009, Singh 2014]
Inhibitors (-) in Homo sapiens: 2,2-dimethyl-5-nitro-2H-benzimidazole [Singh 2014]; 2-[(7-nitro-3-oxo-2,1,3l5-benzoxadiazol-4-yl)oxy]phenol [Singh 2014]; 2-[(E)-(4-hydroxyphenyl)diazenyl]-1-benzothiophene-3-ol [Singh 2014]; 5-[(E)-(3-chlorophenyl)diazenyl]-2-hydroxybenzaldehyde [Singh 2014]; cisplatin [Singh 2014]; ethyl 4-(3-oxo-1,2-thiazol-2(3H)-yl)benzoate [Singh 2014]; N-(3,5-dibromo-4-hydroxyphenyl)-4-methylbenzene-1-sulfonamide [Singh 2014]
Function in Homo sapiens: physiological function (mGPDH overexpression enhances the wound healing ability in prostate cancer cells) [Pecinova 2020]
Localisation in Homo sapiens: mitochondrion [Singh 2014, Pecinova 2020]
Source tissue in Homo sapiens: PC-3 cell [Singh 2014]; HEK-293 cell [Pecinova 2020]; LNCaP cell [Pecinova 2020]; PNT-1A cell [Pecinova 2020]
Post-translational modification in Homo sapiens: proteolytic modification (the 42 amino acid presequence is cleaved from N-terminus during mGPDH biogenesis. Only the processed form is part of the mGPDH dimer that is the prominent functional enzyme entity) [Pecinova 2020]
Subunits in Homo sapiens: dimer (2 * 70000, calculated from sequence) [Pecinova 2020]
Molecular weight in Homo sapiens: 140000 Da (PAGE) [Pecinova 2020]
Substrates and products in Cyberlindnera jadinii: sn-glycerol 3-phosphate + 2,6-dichlorophenolindophenol -> glycerone phosphate + reduced 2,6-dichlorophenylindophenol [Halsey 1982]; sn-glycerol 3-phosphate + coenzyme Q1 -> glycerone phosphate + reduced coenzyme Q1 (63% of the activity with 2,6-dichloroindophenol) [Halsey 1982]; sn-glycerol 3-phosphate + ferricyanide -> glycerone phosphate + ferrocyanide (70% of the activity with 2,6-dichloroindophenol) [Halsey 1982]
Cofactors in Cyberlindnera jadinii: flavin (contains 3.5 flavins per 5200000 Da molecular weight) [Halsey 1982]
Activators (+) in Cyberlindnera jadinii: Bathocuproine (slight activation) [Halsey 1982]; chloroform (slight activation) [Halsey 1982]
Inhibitors (-) in Cyberlindnera jadinii: (NH4)2MoO4 [Halsey 1982]; 1,10-phenanthroline [Halsey 1982]; acetamide [Halsey 1982]; Al2(SO4)3 [Halsey 1982]; Cetylpyridinium bromide [Halsey 1982]; deoxycholate [Halsey 1982]; Ethacrynic acid [Halsey 1982]; LiCl [Halsey 1982]; methanol [Halsey 1982]; NaCl [Halsey 1982]; PCMB [Halsey 1982]; Seconal [Halsey 1982]; Triton X100 [Halsey 1982]; Urea [Halsey 1982]
KM in Cyberlindnera jadinii: 5.17 mM for DL-alpha-glycerophosphate [Halsey 1982]
Localisation in Cyberlindnera jadinii: mitochondrion [Halsey 1982]
Molecular weight in Cyberlindnera jadinii: 520000 Da (non-denaturing PAGE) [Halsey 1982]
pH optimum in Cyberlindnera jadinii: 7-7.4 [Halsey 1982]
Natural substrates and products in Giardia intestinalis: sn-glycerol 3-phosphate + a quinone -> glycerone phosphate + a quinol [Lalle 2015]
Substrates and products in Giardia intestinalis: sn-glycerol 3-phosphate + phenazine methosulfate -> ? [Lalle 2015]
Cofactors in Giardia intestinalis: FAD [Lalle 2015]
Inhibitors (-) in Giardia intestinalis: 6-(7-nitro-2,1,3-benzoxadiazol-4-ylthio)hexanol [Lalle 2015]; metronidazole [Lalle 2015]
IC50 in Giardia intestinalis: 0.0006 mM for 6-(7-nitro-2,1,3-benzoxadiazol-4-ylthio)hexanol (at pH 7.5 and 25°C) [Lalle 2015]; 0.0019 mM for metronidazole (at pH 7.5 and 25°C) [Lalle 2015]
Function in Giardia intestinalis: physiological function (the enzyme is involved in glycolysis, electron transport, glycerophospholipids metabolism, and hyperosmotic stress response) [Lalle 2015]
Localisation in Giardia intestinalis: mitochondrion [Lalle 2015]
Subunits in Giardia intestinalis: x * 120000, SDS-PAGE [Lalle 2015]; x * 119000, calculated from amino acid sequence [Lalle 2015]
Molecular weight in Giardia intestinalis: 119000 Da [Lalle 2015]; 120000 Da (x * 120000, SDS-PAGE) [Lalle 2015]
Cloning in Giardia intestinalis: expressed in Escherichia coli BL21(DE3) cells [Lalle 2015]
Purification in Giardia intestinalis: nickel resin column chromatography [Lalle 2015]
Natural substrates and products in Mesocricetus auratus: high susceptibility to production of reactive oxygen species by mGPDH may reflect inefficient protection of its interaction with coenzyme Q and possibly also the low Fe-S content [Vrbacky 2007]; sn-glycerol 3-phosphate + coenzyme Q10 -> glycerone phosphate + reduced coenzyme Q10 (coenzyme Q10 is the only natural electron acceptor in insect flight muscles) [Rauchova 1997]; sn-glycerol 3-phosphate + a quinone -> glycerone phosphate + a quinol [Rauchova 2014]
Substrates and products in Mesocricetus auratus: sn-glycerol 3-phosphate + coenzyme Q1 -> glycerone phosphate + reduced coenzyme Q1 [Rauchova 1997]; sn-glycerol 3-phosphate + coenzyme Q2 -> glycerone phosphate + reduced coenzyme Q2 [Rauchova 1997]; sn-glycerol 3-phosphate + decylubiquinone -> glycerone phosphate + decylubiquinol [Rauchova 1997]; sn-glycerol 3-phosphate + duroquinone -> glycerone phosphate + duroquinol [Rauchova 1997]
Cofactors in Mesocricetus auratus: flavin (dependent on) [Rauchova 1997]; FAD [Rauchova 2014]
Inhibitors (-) in Mesocricetus auratus: alpha-tocopheryl succinate [Rauchova 2014]
Localisation in Mesocricetus auratus: mitochondrion [Vrbacky 2007, Rauchova 2014]; mitochondrion (tightly bound to the outer surface of the inner mitochondrial membrane) [Rauchova 1997]
Source tissue in Mesocricetus auratus: brown adipose tissue [Vrbacky 2007, Rauchova 1997, Rauchova 2014]
Natural substrates and products in Arabidopsis thaliana: enzyme forms part of a glycerol-3-phosphate shuttle and links cytosolic glycerol-3-phosphate metabolism to carbon source utilization and energy metabolism [Shen 2003]; SDP6 is essential for glycerol catabolism [Quettier 2008]
Cofactors in Arabidopsis thaliana: FAD [Quettier 2008]
Localisation in Arabidopsis thaliana: mitochondrion [Quettier 2008]
Source tissue in Arabidopsis thaliana: seedling [Quettier 2008]
Subunits in Arabidopsis thaliana: x * 68000, SDS-PAGE [Shen 2003]
Molecular weight in Arabidopsis thaliana: 68000 Da (x * 68000, SDS-PAGE) [Shen 2003]
Natural substrates and products in Periplaneta americana: sn-glycerol 3-phosphate + coenzyme Q10 -> glycerone phosphate + reduced coenzyme Q10 (coenzyme Q10 is the only natural electron acceptor in insect flight muscles) [Rauchova 1997]
Substrates and products in Periplaneta americana: sn-glycerol 3-phosphate + coenzyme Q1 -> glycerone phosphate + reduced coenzyme Q1 [Rauchova 1997]; sn-glycerol 3-phosphate + coenzyme Q2 -> glycerone phosphate + reduced coenzyme Q2 [Rauchova 1997]; sn-glycerol 3-phosphate + decylubiquinone -> glycerone phosphate + decylubiquinol [Rauchova 1997]; sn-glycerol 3-phosphate + duroquinone -> glycerone phosphate + duroquinol [Rauchova 1997]
Cofactors in Periplaneta americana: flavin (dependent on) [Rauchova 1997]
Localisation in Periplaneta americana: mitochondrion (tightly bound to the outer surface of the inner mitochondrial membrane) [Rauchova 1997]
Source tissue in Periplaneta americana: muscle (flight muscle) [Rauchova 1997]
Natural substrates and products in Trypanosoma brucei: sn-glycerol 3-phosphate + a quinone -> glycerone phosphate + a quinol [Skodova 2013]
Substrates and products in Trypanosoma brucei: DL-glycerol 3-phosphate + oxidized 2,6-dichlorophenolindophenol -> dihydroxyacetone phosphate + reduced 2,6-dichlorophenolindophenol [Skodova 2013]
Cofactors in Trypanosoma brucei: FAD [Skodova 2013]
Function in Trypanosoma brucei: physiological function (isoform mtG3PDH is essential for the bloodstream stage of Trypanosoma brucei, while in the procyclic stage the enzyme is dispensable) [Skodova 2013]
Localisation in Trypanosoma brucei: mitochondrion [Skodova 2013]
Cofactors in Zea mays: FAD [Zhao 2018]
Function in Zea mays: physiological function (the enzyme plays an essential role in glycerolipid metabolism and in response to various stresses in different species) [Zhao 2018]
Expression in Zea mays: up-regulated (significant induction under osmotic stresses. Remarkably up-regulated after 3 h of salt treatment) [Zhao 2018]
Localisation in Zea mays: mitochondrion [Zhao 2018]
Source tissue in Zea mays: root (high level of transcripts accumulation) [Zhao 2018]; seed (high level of transcripts accumulation in roots and early stage developing seeds) [Zhao 2018]
Natural substrates and products in Glycine max: sn-glycerol 3-phosphate + a quinone -> glycerone phosphate + a quinol (the enzyme plays a central role in glycerolipid metabolism and stress response. It increases salt and osmotic stress resistance by modulating redox state and respiration) [Zhao 2021]
Substrates and products in Glycine max: sn-glycerol 3-phosphate + a quinone -> glycerone phosphate + a quinol [Zhao 2021]
Cofactors in Glycine max: FAD [Zhao 2021]
Function in Glycine max: physiological function (the enzyme plays a central role in glycerolipid metabolism and stress response. It increases salt and osmotic stress resistance by modulating redox state and respiration) [Zhao 2021]
Localisation in Glycine max: mitochondrion [Zhao 2021]
Source tissue in Glycine max: root (hair root) [Zhao 2021]
Substrates and products in Saccharomyces cerevisiae: sn-glycerol 3-phosphate + quinone -> glycerone phosphate + quinol [Larsson 1998]
Cofactors in Saccharomyces cerevisiae: FAD (dependent on) [Larsson 1998]
Metals and ions in Saccharomyces cerevisiae: Ca2+ (activated by Ca2+) [Larsson 1998]
Localisation in Saccharomyces cerevisiae: mitochondrion (located on the inner mitochondrial membrane) [Larsson 1998]
Natural substrates and products in Dunaliella salina: expression of DsFAD-GPDH is enhanced at first by salt treatment, and repressed by oxygen deficiency and cold stress [Yang 2007]
Cofactors in Dunaliella salina: FAD [Yang 2007]
Localisation in Dunaliella salina: mitochondrion [Yang 2007]
Natural substrates and products in Rattus norvegicus Wistar: sn-glycerol 3-phosphate + oxidized coenzyme Q -> glycerone phosphate + reduced coenzyme Q [Rauchova 2012]; sn-glycerol 3-phosphate + ubiquinone => glycerone phosphate + ubiquinol [Orr 2014]
Substrates and products in Rattus norvegicus Wistar: usage of an assay method specific for superoxide/H2O2 production by mGPDH [Orr 2014]; sn-glycerol 3-phosphate + 2,6-dichlorophenolindophenol -> ? [Orr 2014]; sn-glycerol 3-phosphate + ubiquinone => glycerone phosphate + ubiquinol (the ubiquinone-linked reaction catalyzed by mGPDH is irreversible) [Orr 2014]
Cofactors in Streptococcus sp.: FAD (dependent on) [Colussi 2008]
Crystal structure in Streptococcus sp.: structure of a deletion mutant of Streptococcus sp. GlpO (GlpODELTA, lacking a 50-residue insert that includes a flexible surface region) is determined using multiwavelength anomalous dispersion data and refined at 2.3 A resolution [Colussi 2008]
Cloning in Streptococcus sp.: deletion mutant of Streptococcus sp. GlpO (GlpODELTA, lacking a 50-residue insert that includes a flexible surface region) is expressed in Escherichia coli [Colussi 2008]
Purification in Streptococcus sp.: deletion mutant of Streptococcus sp. GlpO (GlpODELTA, lacking a 50-residue insert that includes a flexible surface region) [Colussi 2008]
Natural substrates and products in Mus musculus C57BL/6: sn-glycerol 3-phosphate + ubiquinone => glycerone phosphate + ubiquinol [Orr 2014]
Substrates and products in Mus musculus C57BL/6: usage of an assay method specific for superoxide/H2O2 production by mGPDH [Orr 2014]; sn-glycerol 3-phosphate + 2,6-dichlorophenolindophenol -> ? [Orr 2014]; sn-glycerol 3-phosphate + ubiquinone => glycerone phosphate + ubiquinol (the ubiquinone-linked reaction catalyzed by mGPDH is irreversible) [Orr 2014]
Natural substrates and products in Trypanosoma brucei 29-13: sn-glycerol 3-phosphate + a quinone -> glycerone phosphate + a quinol [Skodova 2013]
Substrates and products in Trypanosoma brucei 29-13: DL-glycerol 3-phosphate + oxidized 2,6-dichlorophenolindophenol -> dihydroxyacetone phosphate + reduced 2,6-dichlorophenolindophenol [Skodova 2013]
Natural substrates and products in Giardia intestinalis WB-C6: sn-glycerol 3-phosphate + a quinone -> glycerone phosphate + a quinol [Lalle 2015]
Substrates and products in Giardia intestinalis WB-C6: sn-glycerol 3-phosphate + phenazine methosulfate -> ? [Lalle 2015]

Enzyme: EC 1.1.5.3: glycerol-3-phosphate dehydrogenase.
Protein in Vibrio alginolyticus: studied in [Unemoto 1981]
Protein in Homo sapiens: GPD2 (P43304) [Daoud 2009, Pecinova 2020]; studied in [Singh 2014]
Names used in Homo sapiens: glycerophosphate dehydrogenase (mitochondrial, enzyme-bound FAD) [Daoud 2009]; FAD-linked glycerol-3-phosphate dehydrogenase [Singh 2014]; flavin-linked glycerol-3-phosphate ubiquinone oxidoreductase [Singh 2014]; GPD2 [Singh 2014, Pecinova 2020]; mGPDH [Pecinova 2020]
Protein in Cyberlindnera jadinii: studied in [Halsey 1982]
Protein in Giardia intestinalis: studied in [Lalle 2015]
Names used in Giardia intestinalis: FAD-dependent glycerol-3-phosphate dehydrogenase [Lalle 2015]; flavin adenine dinucleotide-dependent glycerol-3-phosphate dehydrogenase [Lalle 2015]; G3PD [Lalle 2015]
Protein in Mesocricetus auratus: studied in [Vrbacky 2007, Rauchova 1997, Rauchova 2014]
Names used in Mesocricetus auratus: mGPDH [Vrbacky 2007, Rauchova 2014]; glycerol-3-phosphate dehydrogenase [Rauchova 1997]; FAD-linked glycerol-3-phosphate dehydrogenase [Rauchova 2014]
Protein in Arabidopsis thaliana: expression at highest level during seed germination [Shen 2003]; studied in [Quettier 2008]
Names used in Arabidopsis thaliana: FAD-dependent glycerol-3-phosphate dehydrogenase [Quettier 2008]; FAD-GPDH [Quettier 2008]; SDP6 [Quettier 2008]
Protein in Periplaneta americana: studied in [Rauchova 1997]
Names used in Periplaneta americana: glycerol-3-phosphate dehydrogenase [Rauchova 1997]
Protein in Trypanosoma brucei: studied in [Skodova 2013]
Names used in Trypanosoma brucei: FAD-G3PDH [Skodova 2013]; flavin adenine dinucleotide-dependent glycerol-3-phosphate dehydrogenase [Skodova 2013]; mtG3PDH (isoform) [Skodova 2013]; putG3PDH (isoform) [Skodova 2013]
Protein in Zea mays: studied in [Zhao 2018]
Names used in Zea mays: glycerol-3-phosphate dehydrogenase [Zhao 2018]; GPDH [Zhao 2018]; ZmGPDH6 [Zhao 2018]
Protein in Glycine max: SDP6 (I1JFY8) [Zhao 2021]
Names used in Glycine max: GmGPDH12 [Zhao 2021]
Protein in Saccharomyces cerevisiae: very low activity [Halsey 1982]; studied in [Larsson 1998]
Names used in Saccharomyces cerevisiae: GDP [Larsson 1998]
Protein in Dunaliella salina: Q06B39 [Yang 2007]
Names used in Dunaliella salina: DsFAD-GPDH [Yang 2007]; FAD-dependent glycerol-3-phosphate dehydrogenase [Yang 2007]; FAD-GPDH [Yang 2007]
Protein in Rattus norvegicus Wistar: studied in [Rauchova 2012]; Gpd2 (P35571) [Orr 2014]
Protein in Streptococcus sp.: studied in [Colussi 2008]
Names used in Streptococcus sp.: GlpO [Colussi 2008]
Protein in Mus musculus C57BL/6: Gpd2 (Q64521) [Orr 2014]
Protein in Trypanosoma brucei 29-13: studied in [Skodova 2013]
Protein in Giardia intestinalis WB-C6: studied in [Lalle 2015]

References:
[Halsey 1982] Halsey, Y.D. Flavin-linked mitochondrial alpha-glycerophosphate dehydrogenase of Candida utilis (1982), Biochim. Biophys. Acta, 682, 387-394.
[Unemoto 1981] Unemoto, T.; Hayashi, M.; Hayashi, M. Partial purification and properties of respiratory chain-linked l-glycerol 3-phosphate dehydrogenase from a marine bacterium, Vibrio alginolyticus (1981), J. Biochem., 90, 619-628.
[Shen 2003] Shen, W.; Wei, Y.; Dauk, M.; Zheng, Z.; Zou, J. Identification of a mitochondrial glycerol-3-phosphate dehydrogenase from Arabidopsis thaliana: evidence for a mitochondrial glycerol-3-phosphate shuttle in plants (2003), FEBS Lett., 536, 92-96.
[Colussi 2008] Colussi, T.; Parsonage, D.; Boles, W.; Matsuoka, T.; Mallett, T.C.; Karplus, P.A.; Claiborne, A. Structure of alpha-glycerophosphate oxidase from Streptococcus sp.: a template for the mitochondrial alpha-glycerophosphate dehydrogenase (2008), Biochemistry, 47, 965-977.
[Vrbacky 2007] Vrbacky, M.; Drahota, Z.; Mracek, T.; Vojtiskova, A.; Jesina, P.; Stopka, P.; Houstek, J. Respiratory chain components involved in the glycerophosphate dehydrogenase-dependent ROS production by brown adipose tissue mitochondria (2007), Biochim. Biophys. Acta, 1767, 989-997.
[Yang 2007] Yang, W.; Cao, Y.; Sun, X.; Huang, F.; He, Q.; Qiao, D.; Bai, L. Isolation of a FAD-GPDH gene encoding a mitochondrial FAD-dependent glycerol-3-phosphate dehydrogenase from Dunaliella salina (2007), J. Basic Microbiol., 47, 266-274.
[Quettier 2008] Quettier, A.L.; Shaw, E.; Eastmond, P.J. SUGAR-DEPENDENT6 encodes a mitochondrial FAD-dependent glycerol-3-phosphate dehydrogenase, which is required for glycerol catabolism and post-germinative seedling growth in Arabidopsis (2008), Plant Physiol., 148, 519-528.
[Rauchova 1997] Rauchova, H.; Fato, R.; Drahota, Z.; Lenaz, G. Steady-state kinetics of reduction of coenzyme Q analogs by glycerol-3-phosphate dehydrogenase in brown adipose tissue mitochondria (1997), Arch. Biochem. Biophys., 344, 235-241.
[Larsson 1998] Larsson, C.; Pahlman, I.L.; Ansell, R.; Rigoulet, M.; Adler, L.; Gustafsson, L. The importance of the glycerol 3-phosphate shuttle during aerobic growth of Saccharomyces cerevisiae (1998), Yeast, 14, 347-357.
[Daoud 2009] Daoud, H.; Gruchy, N.; Constans, J.M.; Moussaoui, E.; Saumureau, S.; Bayou, N.; Amy, M.; Vedrine, S.; Vu, P.Y.; Roetig, A.; Laumonnier, F.; Vourch, P.; Andres, C.R.; Leporrier, N.; Briault, S. Haploinsufficiency of the GPD2 gene in a patient with nonsyndromic mental retardation (2009), Hum. Genet., 124, 649-658.
[Rauchova 2012] Rauchova, H.; Vokurkova, M.; Drahota, Z. Idebenone-induced recovery of glycerol-3-phosphate and succinate oxidation inhibited by digitonin (2012), Physiol. Res., 61, 259-265.
[Skodova 2013] Skodova, I.; Verner, Z.; Bringaud, F.; Fabian, P.; Lukes, J.; Horvatha, A. Characterization of two mitochondrial flavin adenine dinucleotide-dependent glycerol-3-phosphate dehydrogenases in Trypanosoma brucei (2013), Eukaryot. Cell, 12, 1664-1673.
[Lalle 2015] Lalle, M.; Camerini, S.; Cecchetti, S.; Finelli, R.; Sferra, G.; Mueller, J.; Ricci, G.; Pozio, E. The FAD-dependent glycerol-3-phosphate dehydrogenase of Giardia duodenalis: an unconventional enzyme that interacts with the g14-3-3 and it is a target of the antitumoral compound NBDHEX (2015), Front. Microbiol., 6, 544.
[Rauchova 2014] Rauchova, H.; Vokurkova, M.; Drahota, Z. Inhibition of mitochondrial glycerol-3-phosphate dehydrogenase by alpha-tocopheryl succinate (2014), Int. J. Biochem. Cell Biol., 53, 409-413.
[Singh 2014] Singh, G. Mitochondrial FAD-linked glycerol-3-phosphate dehydrogenase: a target for cancer therapeutics (2014), Pharmaceuticals, 7, 192-206.
[Orr 2014] Orr, A.L.; Ashok, D.; Sarantos, M.R.; Ng, R.; Shi, T.; Gerencser, A.A.; Hughes, R.E.; Brand, M.D. Novel inhibitors of mitochondrial sn-glycerol 3-phosphate dehydrogenase (2014), PLoS ONE, 9, e89938.
[Pecinova 2020] Pecinova, A.; Alan, L.; Brazdova, A.; Vrbacky, M.; Pecina, P.; Drahota, Z.; Houstek, J.; Mracek, T. Role of mitochondrial glycerol-3-phosphate dehydrogenase in metabolic adaptations of prostate cancer (2020), Cells, 9, 1764 .
[Zhao 2018] Zhao, Y.; Li, X.; Wang, F.; Zhao, X.; Gao, Y.; Zhao, C.; He, L.; Li, Z.; Xu, J. Glycerol-3-phosphate dehydrogenase (GPDH) gene family in Zea mays L. Identification, subcellular localization, and transcriptional responses to abiotic stresses (2018), PLoS ONE, 13, e0200357 .
[Zhao 2021] Zhao, Y.; Li, X.; Zhang, Z.; Pan, W.; Li, S.; Xing, Y.; Xin, W.; Zhang, Z.; Hu, Z.; Liu, C.; Wu, X.; Qi, Z.; Xin, D.; Chen, Q. GmGPDH12, a mitochondrial FAD-GPDH from soybean, increases salt and osmotic stress resistance by modulating redox state and respiration (2021), Crop J., 9, 79-94 .